Regulon: PurR regulon
Organism: Bacillus cereus ATCC 14579
Source: RegPrecise 3
Regulator type: Transcription factor
Regulation mode: repressor
Size: 21 genes in 8 operons
Method: comparative genomics reconstruction; positions are relative to the first gene's start codon
Biological process: Purine metabolism
Effector: 5-phosphoribosyl 1-pyrophosphate
Regulator family: PurR
Regulator locus tag: BC0051
Regulog: PurR - Bacillales

Regulated operons:
- pbuG. Site: TAATACGAACGAAA-(16)-AAACGTTCGTTTTT at -325 (score 9.1). Genes: pbuG (BC0297): Hypoxanthine/guanine permease PbuG.
- purR-yabJ. Site: AAAGACGTATAATA-(16)-GAATATTCGTGATT at -56 (score 8.8). Genes: purR (BC0051): Transcriptional repressor of the purine biosinthesis, PurR family; yabJ (BC0052): Translation initiation inhibitor, yjgF family.
- purE-purK-purB-purC-purS-purQ-purL-purF-purM-purN-purH. Site: AAACACGAACGTTA-(16)-AAACATTCGATTAT at -295 (score 9). Genes: purE (BC0323): Phosphoribosylaminoimidazole carboxylase catalytic subunit (EC 4.1.1.21); purK (BC0324): Phosphoribosylaminoimidazole carboxylase ATPase subunit (EC 4.1.1.21); purB (BC0325): Adenylosuccinate lyase (EC 4.3.2.2); purC (BC0326): Phosphoribosylaminoimidazole-succinocarboxamide synthase (EC 6.3.2.6); purS (BC0327): Phosphoribosylformylglycinamidine synthase, PurS subunit (EC 6.3.5.3); purQ (BC0328): Phosphoribosylformylglycinamidine synthase, glutamine amidotransferase subunit (EC 6.3.5.3); purL (BC0329): Phosphoribosylformylglycinamidine synthase, synthetase subunit (EC 6.3.5.3); purF (BC0330): Amidophosphoribosyltransferase (EC 2.4.2.14); purM (BC0331): Phosphoribosylformylglycinamidine cyclo-ligase (EC 6.3.3.1); purN (BC0332): Phosphoribosylglycinamide formyltransferase (EC 2.1.2.2); purH (BC0333): IMP cyclohydrolase (EC 3.5.4.10) / Phosphoribosylaminoimidazolecarboxamide formyltransferase (EC 2.1.2.3).
- purA. Site: TCTTACGAACGAAA-(16)-AAATGTTCGCTTTT at -122 (score 8). Genes: purA (BC5468): Adenylosuccinate synthetase (EC 6.3.4.4).
- glyA. Site: AAACATGAAGGTTC-(16)-GAATTTTCGTTTTT at -104 (score 7.7). Genes: glyA (BC5316): Serine hydroxymethyltransferase (EC 2.1.2.1).
- xpt-pbuX. Site: AAACTCGAACAAAA-(16)-ATTTGTACGTGTTT at -305 (score 8.6). Genes: xpt (BC1569): Xanthine phosphoribosyltransferase (EC 2.4.2.22); pbuX (BC1570): Xanthine permease.
- nusB-folD. Site: AAAAACGTACATTG-(17)-TGAAGTTAATCTTT at -219 (score 6.7). Genes: nusB (BC4181): Transcription termination factor; folD (BC4180): Methylenetetrahydrofolate dehydrogenase (NADP+) (EC 1.5.1.5) / Methenyltetrahydrofolate cyclohydrolase (EC 3.5.4.9).
- guaC. Sites: ATAAACGAACAATA-(16)-TTAAATTCGTTTTT at -187 (score 9.1); ATGGACGAACATTT-(16)-AAATATTCGTATTT at -55 (score 8.8). Genes: guaC (BC5452): GMP reductase (EC 1.7.1.7).
